ZNF862 (zinc finger protein 862)
Signalling relations curated in SPIKE. Organism: Homo sapiens.

Interacts with: ATXN7L1 (Y2H) [PMID 12421765]; ATN1 (Y2H) [PMID 16713569]; TTC28 (Y2H) [PMID 12421765]